Pathway figure: Ingenuity Pathway Analysis of differentially expressed proteins: network interaction for brain (a and b) and cerebellar (c) proteins
Paper: Alterations of brain and cerebellar proteomes linked to Aβ and tau pathology in a female triple-transgenic murine model of Alzheimer's disease. D Ciavardelli, et al. Cell Death Dis. 2010 Oct;1(10):e90. PMC3035905, F4
Text mining of the figure suggests these Homo sapiens genes: ENG, CREM, ENO1

Caption: Ingenuity Pathway Analysis of differentially expressed proteins: network interaction for brain (a and b) and cerebellar (c) proteins. Diagrams show focus genes (the identified proteins found differentially expressed) that are depicted in green (downregulated) or red (upregulated). Solid and dashed connecting lines indicate the presence of direct and indirect interactions, respectively. Modulatory roles of proteins and/or endogenous chemicals on the expression of other proteins are indicated by arrows
